PPID: innate immunity interactions
Curated in InnateDB. Organism: Homo sapiens.

- APP physically associates with PPID (physical association). protein array, PMID 21832049